L-tryptophan biosynthesis in Stenotrophomonas maltophilia (strain R551-3)

Class: Amino-acid biosynthesis

Sub-pathway: L-tryptophan from chorismate
Step 2 of 5: Anthranilate phosphoribosyltransferase, gene trpD (Smal_3719), UniProt B4SLE9, EC 2.4.2.18
  N-(5-phospho-beta-D-ribosyl)anthranilate + diphosphate = 5-phospho-alpha-D-ribose 1-diphosphate + anthranilate [RHEA:11768]
  Cofactors: Mg(2+)
  Evidence for the pathway: by sequence model
Step 3 of 5: N-(5'-phosphoribosyl)anthranilate isomerase, gene trpF (Smal_2850), UniProt B4SQV5, EC 5.3.1.24
  N-(5-phospho-beta-D-ribosyl)anthranilate = 1-(2-carboxyphenylamino)-1-deoxy-D-ribulose 5-phosphate [RHEA:21540]
  Evidence for the pathway: by sequence model
Step 4 of 5: Indole-3-glycerol phosphate synthase, gene trpC (Smal_3718), UniProt B4SLE8, EC 4.1.1.48
  1-(2-carboxyphenylamino)-1-deoxy-D-ribulose 5-phosphate + H(+) = (1S,2R)-1-C-(indol-3-yl)glycerol 3-phosphate + CO2 + H2O [RHEA:23476]
  Evidence for the pathway: by sequence model
Step 5 of 5: Tryptophan synthase beta chain, gene trpB (Smal_2843), UniProt B4SQU8, EC 4.2.1.20
  (1S,2R)-1-C-(indol-3-yl)glycerol 3-phosphate + L-serine = D-glyceraldehyde 3-phosphate + L-tryptophan + H2O [RHEA:10532]
  Cofactors: pyridoxal 5'-phosphate
  Function: The beta subunit is responsible for the synthesis of L-tryptophan from indole and L-serine.
  Evidence for the pathway: by sequence model
